Organism: Drosophila melanogaster
Source: DroID transcription factor to gene interactions

Targets from REDfly-18-JAN-11 (7):
- CycE (Cyclin E)
- Dfd (Deformed)
- Dll (Distal-less)
- dpp (decapentaplegic)
- lab (labial)
- rho (rhomboid)
- ss (spineless)

Transcription factor: exd (extradenticle)
